FUT1, fucosyltransferase 1 (galactoside 2-alpha-L-fucosyltransferase, H blood group) (Homo sapiens)

Lipid-related gene in the LIPID MAPS Proteome Database (LMP002339). Gene ID 2523. UniProt P19526.

Synonyms: H; HH; HSC
Alternate names: galactoside 2-alpha-L-fucosyltransferase 1; alpha(1,2)FT 1; 2-alpha-L-fucosyltransferase; alpha (1,2) fucosyltransferase; alpha(1,2) fucosyltransferase 1; blood group H alpha 2-fucosyltransferase; GDP-L-fucose:beta-D-galactoside 2-alpha-L-fucosyltransferase 1; fucosyltransferase 1 (galactoside 2-alpha-L-fucosyltransferase)
Map Location: 19q13.3
EC Number: 2.4.1.69
Summary: The protein encoded by this gene is a Golgi stack membrane protein that is involved in the creation of a precursor of the H antigen, which is required for the final step in the soluble A and B antigen synthesis pathway. This gene is one of two encoding the galactoside 2-L-fucosyltransferase enzyme. Mutations in this gene are a cause of the H-Bombay blood group. [provided by RefSeq, Jul 2008]
Catalytic Activity: GDP-beta-L-fucose + beta-D-galactosyl-(1->3)- N-acetyl-beta-D-glucosaminyl-(1->3)-beta-D-galactosyl-(1->4)-beta- D-glucosyl-(1<->1)-ceramide = GDP + alpha-L-fucosyl-(1->2)-beta-D- galactosyl-(1->3)-N-acetyl-beta-D-glucosaminyl-(1->3)-beta-D- galactosyl-(1->4)-beta-D-glucosyl-(1<->1)-ceramide.
Function: Creates a soluble precursor oligosaccharide FuC-alpha ((1,2)Galbeta-) called the H antigen which is an essential substrate for the final step in the soluble A and B antigen synthesis pathway. H and Se enzymes fucosylate the same acceptor substrates but exhibit different Km values.
Pathway: Protein modification; protein glycosylation.
Similarity: Belongs to the glycosyltransferase 11 family.
Subcellular Location: Golgi apparatus, Golgi stack membrane; Single-pass type II membrane protein. Note=Membrane-bound form in trans cisternae of Golgi.
KEGG pathways: Glycosphingolipid biosynthesis - globo series; Glycosphingolipid biosynthesis - lacto and neolacto series; Metabolic pathways
GO function: fucosyltransferase activity (TAS); galactoside 2-alpha-L-fucosyltransferase activity (TAS)
GO process: carbohydrate metabolic process (TAS); L-fucose catabolic process (NAS); protein glycosylation (TAS)
GO component: Golgi apparatus (TAS); integral component of plasma membrane (TAS); membrane (TAS)
Domains: Glycosyl transferase, family 11